Regulon: NsrR regulon
Species: Oceanobacillus iheyensis HTE831
Database: RegPrecise 3
Biological process: Nitrosative stress response
Effector: Nitric oxide
Regulator family: Rrf2
Regulator locus tag: OB0292
Regulog: NsrR - Bacillales
Regulator type: Transcription factor
Regulation mode: repressor
Size: 2 genes in 2 operons
Method: comparative genomics reconstruction; positions are relative to the first gene's start codon

Regulated operons:
Operon nsrR
  Site: AAAAGATGTATTTTCTATACATCTTTT at -116 (score 7.3)
  nsrR (OB0292): Transcription regulator of nitrosative stress response, Rrf2 family
Operon hmp
  Site: AAAAGATGTATAGAAAATACATCTTTT at -43 (score 7.3)
  hmp (OB0291): Flavohemoprotein
